Olfr1432 (MGI:MGI:3031266)
Organism: Mus musculus
Type: Gene Ontology causal activity model

Annotated activities:
- Or5bb10 acts causally upstream of or within G protein-coupled receptor signaling pathway [sequence alignment: PMID 14611657]
- Or5bb10 acts causally upstream of or within sensory perception of smell [sequence alignment: PMID 14611657]
- Or5bb10 has olfactory receptor activity [sequence alignment: PMID 14611657]
Other statements:
- Or5bb10 (located in membrane) [sequence alignment: PMID 14611657]